OS9 (osteosarcoma amplified 9, endoplasmic reticulum lectin)
Signalling relations curated in SPIKE. Organism: Homo sapiens.

- Downstream: OS9 activates (+) EGLN1 by physical interaction [Berra 2006, PMID 16391536]
- Downstream: OS9 activates (+) EGLN3 by physical interaction [Berra 2006, PMID 16391536]
- Interacts with: SREBF2 (Y2H) [PMID 20936779]; ZNF512B (Y2H) [PMID 15231748]; SMAD2 (Y2H) [PMID 15231748]; EIF6 (Y2H) [PMID 16169070]; GRB2 [PMID 17474147]